MNXR207298: reaction in the MetaNetX namespace

Reaction: hydrogencarbonate (MNXM1094693) [side 1] + prostaglandin-d3 (MNXM1560468) [side 2] + glutathione (MNXM490899) [side 1] = hydrogencarbonate (MNXM1094693) [side 2] + prostaglandin-d3 (MNXM1560468) [side 1] + glutathione (MNXM490899) [side 2]
Mass and charge balanced. Transport between compartments.
Compounds:
- hydrogencarbonate (MNXM1094693; chebi:17544), CHO3, charge -1, SMILES [H]OC(=O)[O-]
- prostaglandin-d3 (MNXM1560468; vmhM:HC02210), C20H29O5, charge -1, SMILES CC/C=C\C[C@H](O)/C=C/[C@H]1C(=O)C[C@H](O)[C@@H]1C/C=C/CCCC(=O)[O-]
- glutathione (MNXM490899; chebi:57925), C10H16N3O6S, charge -1, SMILES [NH3+][C@@H](CCC(=O)N[C@@H](CS)C(=O)NCC(=O)[O-])C(=O)[O-]

The same reaction in each source database:
- VMH r2327: Bicarbonate [cytosol] + Reduced glutathione [cytosol] + prostaglandin-d3 [extracellular] => Bicarbonate [extracellular] + Reduced glutathione [extracellular] + prostaglandin-d3 [cytosol]
